Candidate Homo sapiens genes, from OCR of the figure and alias matching: PAX2, PAX8, BMP2, BMP4, BMP7, WNT9B, WNT11, SALL1, LHX1, WNT4, WNT7B

Caption: A simplified scheme of kidney development (top row) and acute kidney injury (AKI) induced regeneration (circle). During development, RA drives renal progenitor cells to undergo specification followed by proliferation events while expressing the early pre-tubular markers Pax2/8, Lhx1 and Wnt4. Later, RA induces expression of Lhx1 which has a role in the patterning of the renal vesicles together with Pax2, and Bmp proteins which induce mesenchyme polarization. The formation of the S-shaped bodies coincides with activation of the Wnt pathway, which is essential for the proximo-distal patterning of the nephron together with RA signaling. Branching of the ureteric bud within the metanephric mesenchyme is regulated by Pax2 and Wnt9b/11 among other factors. Bmp signaling has a role in regulating branching, both positively (Bmp7) and negatively (Bmp4 and Bmp2). Following tubular damage induced by AKI, epithelial cells are lost and the basement membrane is denuded. Wnt7b might act as a pro-survival signal from macrophages that preserves basement membrane integrity. During the regeneration process, the surviving epithelial cells undergo dedifferentiation and reactivation of nephrogenic markers such as Pax2, Bmps, and Lhx1. Proliferation and differentiation of these cells is possibly mediated by RA and Wnt4, providing the source of replacement cells necessary for restoring a functional tubule
Paper: Kidney Regeneration: Common Themes From the Embryo to the Adult. M. Cecilia Cirio, et al. Pediatr Nephrol. ;29(4):553-564. PMC3944192, F1
Pathway figure: Kidney Regeneration: Common Themes From the Embryo to the Adult
